# Il22
Organism: Mus musculus
Protein name: Interleukin-22

Receptors in cell-cell communication lists:
Il22ra2 (Interleukin-22 receptor subunit alpha-2): listed by Baccin 2020, Cain 2020, CellTalkDB, ConnectomeDB2025, LIANA mouse consensus, NicheNet v1, OmniPath ligrecextra, Yuzwa 2016; inferred from the human pair; inhibition; Interleukin; secreted ligand; curators' verdict: not expressed; PMID 17027512, 11481447, 11390453, 15120653, 18599299, 19193995, 19285080, 15032600
Il22ra1 (Interleukin-22 receptor subunit alpha-1): listed by Baccin 2020, Cain 2020, CellTalkDB, ConnectomeDB2025, NicheNet v1, OmniPath ligrecextra, Yuzwa 2016; inferred from the human pair; stimulation; Interleukin; secreted ligand; curators' verdict: not expressed; PMID 17027512, 11035029, 20462497, 12941475, 12513909, 18599299, 10875937, 18675809, 11035, 15120653, 58985, 29608910
Il10ra (Interleukin-10 receptor subunit alpha): listed by Baccin 2020, Cain 2020, LIANA mouse consensus, NicheNet v1, OmniPath ligrecextra; stimulation; Interleukin; secreted ligand; curators' verdict: not expressed; PMID 58985, 10875937
Il10rb (Interleukin-10 receptor subunit beta): listed by Baccin 2020, Cain 2020, ConnectomeDB2025, NicheNet v1, Yuzwa 2016; inferred from the human pair; Interleukin; secreted ligand; curators' verdict: not expressed; PMID 10875937
Il21r (Interleukin-21 receptor): listed by Cain 2020, LIANA mouse consensus, OmniPath ligrecextra; PMID 15546387
Ifnar2 (Interferon alpha/beta receptor 2): listed by NicheNet v1, Yuzwa 2016; predicted
Il20ra (Interleukin-20 receptor subunit alpha): listed by LIANA mouse consensus, NicheNet v1; predicted
Il22ra1+Il10rb: listed by CellChatDB v2; IL10 signalling; secreted signaling; KEGG: mmu04060
Q8VHM7: listed by OmniPath ligrecextra; stimulation; PMID 10875937, 20462497, 12513909, 18509351, 17208301, 23331499, 29608910, 15120653